Prostaglandin biosynthesis in Leishmania major

Class: Lipid metabolism

Member: 9,11-endoperoxide prostaglandin H2 reductase, gene P100/11E, UniProt P22045, EC 1.1.1.-
  prostaglandin F2alpha + NADP(+) = prostaglandin H2 + NADPH + H(+) [RHEA:45312] PMID:12633659
  Location: Cytoplasm
  Function: Catalyzes the NADP-dependent formation of prostaglandin F2-alpha from prostaglandin H2. Also has aldo/ketoreductase activity toward the synthetic substrates 9,10-phenanthrenequinone and p-nitrobenzaldehyde.
